MNXR106482: oxaloacetate acetylhydrolase

Reaction: H(+) (MNXM1) + acetate (MNXM26) + oxalate (MNXM291) = oxaloacetate (MNXM46) + H2O (WATER)
Mass and charge balanced.
Compounds:
- H(+) (MNXM1; mnx:PROTON), H, charge 1, SMILES [H+]
- acetate (MNXM26; chebi:30089), C2H3O2, charge -1, SMILES CC(=O)[O-]
- oxalate (MNXM291; chebi:30623), C2O4, charge -2, SMILES O=C([O-])C(=O)[O-]
- oxaloacetate (MNXM46; chebi:16452), C4H2O5, charge -2, SMILES O=C([O-])CC(=O)C(=O)[O-]
- H2O (WATER; mnx:WATER), H2O, charge 0, SMILES [H]O[H]
EC numbers: 3.7.1.1 (oxaloacetase)

The same reaction in each source database:
- KEGG R00338 (oxaloacetate acetylhydrolase): Oxaloacetate + H2O <=> Oxalate + Acetate
- MetaCyc OXALOACETASE-RXN: oxaloacetate + H2O => oxalate + acetate + H+
- Rhea 24432: oxaloacetate + H2O = oxalate + acetate + H(+)
- ModelSEED rxn00244 (Oxaloacetate acetylhydrolase; R00338; oxalacetic hydrolase; oxaloacetase; oxaloacetate acetylhydrolase): H2O + Oxaloacetate = Acetate + H+ + Oxalate
